# Ferritin light chain (gene FTL, UniProt O46415, BMDBP01949)

Organism: Bos taurus
Type: enzyme
General function: Inorganic ion transport and metabolism
Specific function: Stores iron in a soluble, non-toxic, readily available form. Important for iron homeostasis. Iron is taken up in the ferrous form and deposited as ferric hydroxides after oxidation. Also plays a role in delivery of iron to cells. Mediates iron uptake in capsule cells of the developing kidney (By similarity).

## Associated metabolites
Iron